Cell death pathways by Orientia spp
Obligate intracellular bacteria and host cell death pathways—the matter of life and death. Manuela Szperlinski, et al. Cell Tissue Res. 2025 Nov 8;402(3). PMC12727909, F6

Modulation of cell death pathways by Orientia spp. Main targets of Orientia spp. are inflammatory pathways of the host cell. These pathways are modulated through several T1SS effector proteins, including Ank1 and Ank6 (manipulation of NF-κB signaling), Ank13 (downregulation of inflammatory genes), and Ank9 (Golgi-disruption). Other modulation events include the modulation of the intrinsic apoptosis pathway in the early stages of infection as well as the increased expression of pro-apoptotic genes during later infection stages

Text mining of the figure suggests these Homo sapiens genes: ANK1, CUL1
